Activation, NR1H4
Key event 479, AOP-Wiki

Level of organisation: Molecular
Cell type: hepatocyte
Component: process signaling (GO:0023052), object bile acid receptor (PR:000011396), action increased
Upstream events: Activation, NRF2
Downstream events: Activation, SHP; Activation, PPARα

Part of:
- NFE2L2/FXR activation leading to hepatic steatosis (AOP 61, as molecular initiating event)